Candidate Homo sapiens genes, from OCR of the figure and alias matching: IL17RB, SMAD2, SMAD4, SMAD3

Caption: TDLNs play a pivotal role in promoting breast cancer cells for distant organ metastasis. Breast cancer cells move to TDLNs where Tregs are elevated and secreted TGF‐β1 to up‐regulate IL‐17RB expression in cancer cells.Expression of IL‐17RB in turn activated NF‐κB pathway to promote malignancy for distant organ metastasis. Thus, the removal of TDLNs at early time point significantly reduces distant organ metastasis.
Paper: TGF‐β1 secreted by Tregs in lymph nodes promotes breast cancer malignancy via up‐regulation of IL‐17RB. Shih‐Chia Huang, et al. EMBO Mol Med. 2017 Dec;9(12):1660-1680. PMC5709760, Figure 9
Pathway figure: TGF‐B1 secreted by Tregs in lymph nodes promotes breast cancer malignancy via up‐regulation of IL‐17RB
